Reaction: (S)-4-hydroxymandelate (MNXM1301) + O2 (MNXM735438) = 4-hydroxyphenylglyoxylate (MNXM2085) + H2O2 (MNXM732620)
Mass and charge balanced.

The same reaction in each source database:
- KEGG: (S)-4-Hydroxymandelate + Oxygen <=> 4-Hydroxyphenylglyoxylate + Hydrogen peroxide
- MetaCyc: (S)-4-hydroxymandelate + dioxygen => 4-hydroxyphenylglyoxylate + hydrogen peroxide
- Rhea: (S)-4-hydroxymandelate + O2 = 4-hydroxyphenylglyoxylate + H2O2
- ModelSEED: O2 + (S)-4-Hydroxymandelate = H2O2 + 4-Hydroxybenzoylformate

Names: (S)-4-hydroxymandelate:oxygen 1-oxidoreductase; 4-hydroxymandelate oxidase
EC numbers: 1.1.3.46 (4-hydroxymandelate oxidase)
Source identifiers: KEGG R06633, MetaCyc RXN-15300, Rhea 41227, ModelSEED rxn39737
MetaNetX MNXR110411
